Htt: innate immunity interactions
Curated in InnateDB. Organism: Mus musculus.

Htt interacts with Irf8 (physical association; Htt dna). chromatin immunoprecipitation array, macrophage, ascites, PMID 21731497
Phosphorylation of Htt by PPP2CA (dephosphorylation reaction; PPP2CA as enzyme, Htt as enzyme target). phosphatase assay, brain, PMID 15843398
Stat4 interacts with Htt (transcriptional regulation; Htt dna). chromatin immunoprecipitation array, CD4-positive helper T cell, PMID 19710469